Relations of Homo sapiens MUS81 in PhosphoSitePlus, through Pathway Commons

MUS81 has its phosphorylation controlled by CSNK2A1 [PMID 21712546, 29850896, 31114910, 37254810].